Pathway figure: Model of Hippo/YAP involvement in Schwann cells of the peripheral nervous system
Paper: Stressing out the Hippo/YAP signaling pathway: toward a new role in Schwann cells. S Melfi, et al. Cell Death Dis. 2015 Oct;6(10):e1915. PMC4632312, F1

Caption: Model of Hippo/YAP involvement in Schwann cells of the peripheral nervous system. Hippo/YAP participate in forming tight junction and cell-to-cell adhesion in Schwann cells. A potential injury or an environmental challenge, as the exposure to a 50-Hz electromagnetic field, may induce a merlin-dependent Hippo/YAP activation, in turn affecting cell proliferation, migration, chemotactic responsivity and differentiation. In principle, these mechanisms are supposed to be involved in nerve tumorigenesis and schwannoma development
